# 3-dehydroquinate synthase (gene AROB, UniProt A7ZD95, HMDBP12910); also called DHQS

Organism: Campylobacter concisus 13826
EC: 4.2.3.4
Specific function: Catalyzes the conversion of 3-deoxy-D-arabino-heptulosonate 7-phosphate (DAHP) to dehydroquinate (DHQ).
Domains: DHQ_synthase (PF01761)

## Associated metabolites
D-Erythrose

## Pathways
Biosynthesis of amino acids (map01230); Biosynthesis of secondary metabolites (map01110); chorismate biosynthesis; Phenylalanine, tyrosine and tryptophan biosynthesis (map00400)

## Gene Ontology
Biological process: cellular amino acid biosynthetic process; aromatic amino acid family biosynthetic process; chorismate biosynthetic process
Cellular component: cytoplasm
Molecular function: nucleotide binding; metal ion binding; 3-dehydroquinate synthase activity